Organism: Vanderwaltozyma polyspora (strain ATCC 22028 / DSM 70294 / BCRC 21397 / CBS 2163 / NBRC 10782 / NRRL Y-8283 / UCD 57-17) (Kluyveromyces polysporus)

Sub-pathway: L-ornithine and N-acetyl-L-glutamate from L-glutamate and N(2)-acetyl-L-ornithine (cyclic)
Step 1 of 1: Arginine biosynthesis bifunctional protein ArgJ, mitochondrial, gene Kpol_1073p15, UniProt A7TPS8, EC 2.3.1.35, 2.3.1.1
  N(2)-acetyl-L-ornithine + L-glutamate = N-acetyl-L-glutamate + L-ornithine [RHEA:15349]
  L-glutamate + acetyl-CoA = N-acetyl-L-glutamate + CoA + H(+) [RHEA:24292]
  Location: Mitochondrion matrix
  Evidence for the pathway: by sequence model

Sub-pathway: N(2)-acetyl-L-ornithine from L-glutamate
Step 1 of 4: Amino-acid acetyltransferase, mitochondrial, gene ARG2, UniProt A7TQL5, EC 2.3.1.1
  L-glutamate + acetyl-CoA = N-acetyl-L-glutamate + CoA + H(+) [RHEA:24292]
  Location: Mitochondrion
Step 1 of 4: Arginine biosynthesis bifunctional protein ArgJ, mitochondrial, gene Kpol_1073p15, UniProt A7TPS8, EC 2.3.1.35, 2.3.1.1
  N(2)-acetyl-L-ornithine + L-glutamate = N-acetyl-L-glutamate + L-ornithine [RHEA:15349]
  L-glutamate + acetyl-CoA = N-acetyl-L-glutamate + CoA + H(+) [RHEA:24292]
  Location: Mitochondrion matrix
  Function: Catalyzes two activities which are involved in the cyclic version of arginine biosynthesis: the synthesis of acetylglutamate from glutamate and acetyl-CoA, and of ornithine by transacetylation between acetylornithine and glutamate.
  Evidence for the pathway: by sequence model

Pathway: L-arginine biosynthesis (amino-acid biosynthesis) in Vanderwaltozyma polyspora (strain ATCC 22028 / DSM 70294 / BCRC 21397 / CBS 2163 / NBRC 10782 / NRRL Y-8283 / UCD 57-17) (Kluyveromyces polysporus).
